Possible Homo sapiens genes, matched automatically to the figure's text: MDM2, TIGAR, SCO2, TFAM
Possible Mus musculus genes, matched automatically to the figure's text: Mdm2, Tigar, Sco2, Tfam

Caption: p53 is able to transcriptionally repress glucose transporters GLUT1 and GLUT4 along with the insulin receptor (IR) to inhibit cellular glucose uptake in to the cell. Through transcriptional activation of TP53-induced glycolysis and apoptosis regulator (TIGAR), p53 decreases the rate of glycolysis and redirect glycolytic intermediates into the pentose phosphate pathway (PPP). Glycolysis is also dampened by negative regulation of phosphoglycerate mutase (PGM) by p53. In contrast, transcriptional activation of hexokinase II (HK II) by mutant p53 stimulates glycolysis. The mitochondrion is the site of ATP generation via the tricarboxylic acid (TCA) cycle and the electron-transport chain (ETC). p53 promotes oxidative phosphorylation (OXPHOS) through transcriptional activation of synthesis of cytochrome c oxidase 2 (SCO2), a regulator of complex IV and apoptosis-inducing factor (AIF) that acts directly on complex 1. By regulating transcription and stability of ribonucleotide reductase subunit (p53R2), p53 maintains mitochondrial homeostasis and mitochondrial genome integrity. p53 is able to transcriptionally regulate and interact with the nuclear encoded mitochondrial transcription factor A (TFAM) and play a role in mitochondrial DNA (mtDNA) transcription and in regulating mtDNA content. Genotoxic stress signals trigger cytoplasmic p53 to undergo MDM2-dependent mono-ubiquitination that induces translocation of p53 to the mitochondria. P53 is then deubiquitinated by herpesvirus-associated ubiquitin-specific protease (HAUSP), which generates a mitochondrially-restricted, apoptotically capable pool of p53 protein. Mitochondrial p53 has been shown to interact and inhibit anti-apoptotic members of the Bcl-2 protein family and can directly trigger apoptosis by interacting with Bax and Bcl-xL. Combined role of transcriptional and mitochondrial functions of p53 in regulating apoptosis is evident in involvement of Bcl-xL, PUMA, and NOXA. Mitochondrial p53 has been demonstrated to block the antioxidant function of manganese superoxide dismutase (MnSOD). Role of p53 in regulating metabolic pathways is an emerging rapidly moving area of research, and the influence of p53 on metabolism is likely to be much more complex than illustrated here.
Paper: Tumor Suppressor p53 and Estrogen Receptors in Nuclear–Mitochondrial Communication. Nadi T. Wickramasekera, et al. Mitochondrion. ;0:26-37. PMC4026364, F1
Pathway figure: Tumor Suppressor p53 and Estrogen Receptors in Nuclear–Mitochondrial Communication
